Curated chemical-gene interactions, Comparative Toxicogenomics Database (part 3 of 3)
Organism: Homo sapiens

- PRNP protein binds to the compound (PMID 16847141)
- PRNP protein polymorphism binds to the compound (PMID 16847141)
- the compound inhibits the reaction [Cisplatin results in increased expression of SLC31A1 mRNA] (PMID 24132751)
- the compound inhibits the reaction [SLC31A1 protein results in increased import of Cisplatin] (PMID 24132751)
- the compound inhibits the reaction [SP1 protein binds to SLC31A1 promoter] (PMID 22172574)
- [the compound results in decreased expression of SP1 mRNA] which results in decreased expression of SLC31A1 mRNA (PMID 22172574)
- the compound inhibits the reaction [Trientine results in decreased activity of SOD1 protein] (PMID 14513838)
- [[the compound results in increased abundance of Copper] co-treated with [Cadmium Chloride results in increased abundance of Cadmium]] results in decreased activity of SOD1 protein (PMID 33774064)
- [the compound results in increased abundance of Copper] which results in increased activity of SOD1 protein (PMID 33774064)
- the compound inhibits the reaction [Cisplatin results in increased expression of SP1 mRNA] (PMID 24132751)
- the compound inhibits the reaction [SP1 protein binds to SP1 promoter] (PMID 22172574, 22172574)
- Zinc Sulfate inhibits the reaction [the compound results in decreased activity of SP1 protein] (PMID 26241054)
- [ferrous sulfate co-treated with the compound] promotes the reaction [Hydrogen Peroxide affects the localization of STAT3 protein] (PMID 10364193)
- the compound results in increased phosphorylation of and results in increased expression of TP53 protein (PMID 15001399)
- the compound inhibits the reaction [Adenosine Diphosphate Ribose results in increased activity of TRPM2 protein] (PMID 22750002)
- tetrathiomolybdate inhibits the reaction [the compound results in increased expression of VCAM1 mRNA] (PMID 24225134)
- tetrathiomolybdate inhibits the reaction [the compound results in increased expression of VCAM1 protein] (PMID 24225134)
- the compound inhibits the reaction [tetraethylenepentamine inhibits the reaction [cobaltous chloride results in increased expression of VEGFA mRNA]] (PMID 22619252)
- the compound inhibits the reaction [tetraethylenepentamine inhibits the reaction [cobaltous chloride results in increased expression of VEGFA protein]] (PMID 22619252)

Effects on cell and tissue processes:
- [ethyl maltol results in increased susceptibility to [the compound results in increased abundance of Copper]] which results in increased apoptotic process, in Lung, Cell Line, Tumor (PMID 33271249)
- the compound results in decreased arylesterase activity, in Serum (PMID 10232833)
- [the compound results in increased lipoprotein oxidation] which results in decreased arylesterase activity, in Serum (PMID 10232833)
- glabridin inhibits the reaction [[the compound results in increased lipoprotein oxidation] which results in decreased arylesterase activity], in Serum (PMID 10232833)
- Quercetin inhibits the reaction [[the compound results in increased lipoprotein oxidation] which results in decreased arylesterase activity], in Serum (PMID 10232833)
- [the compound results in increased abundance of Copper] affects the reaction [Thrombin results in increased blood coagulation, fibrin clot formation], in Blood Platelets (PMID 30537864)
- Apigenin inhibits the reaction [[[the compound results in increased lipoprotein oxidation] which results in increased endothelial cell activation] which results in increased cell-cell adhesion], in Monocytes, Cell Line (PMID 17313705)
- [[the compound results in increased lipoprotein oxidation] which results in increased endothelial cell activation] which results in increased cell-cell adhesion, in Monocytes, Cell Line (PMID 17313705)
- Luteolin inhibits the reaction [[[the compound results in increased lipoprotein oxidation] which results in increased endothelial cell activation] which results in increased cell-cell adhesion], in Monocytes, Cell Line (PMID 17313705)
- [the compound co-treated with manganese chloride co-treated with Zinc Sulfate co-treated with lead acetate co-treated with Cadmium Chloride co-treated with methylmercuric chloride co-treated with nickel chloride co-treated with Zinc Sulfate] results in increased cell death, in Liver, Cell Line (PMID 26865462)
- the compound results in increased cell death, in Liver, Cell Line (PMID 26865462)
- [Potassium Dichromate co-treated with Cadmium Chloride co-treated with nickel chloride co-treated with lead acetate co-treated with Zinc Sulfate co-treated with the compound co-treated with manganese chloride] results in increased cell death, in Liver, Cell Line (PMID 26865462)
- [Potassium Dichromate co-treated with the compound co-treated with manganese chloride co-treated with Zinc Sulfate] results in increased cell death, in Liver, Cell Line (PMID 26865462)
- [Potassium Dichromate co-treated with methylmercuric chloride co-treated with Cadmium Chloride co-treated with lead acetate co-treated with Zinc Sulfate co-treated with the compound co-treated with manganese chloride] results in increased cell death, in Liver, Cell Line (PMID 26865462)
- [Potassium Dichromate co-treated with methylmercuric chloride co-treated with Cadmium Chloride co-treated with nickel chloride co-treated with lead acetate co-treated with the compound co-treated with manganese chloride] results in increased cell death, in Liver, Cell Line (PMID 26865462)
- [Potassium Dichromate co-treated with methylmercuric chloride co-treated with Cadmium Chloride co-treated with nickel chloride co-treated with lead acetate co-treated with the compound] results in increased cell death, in Liver, Cell Line (PMID 26865462)
- [Potassium Dichromate co-treated with methylmercuric chloride co-treated with Cadmium Chloride co-treated with nickel chloride co-treated with lead acetate co-treated with Zinc Sulfate co-treated with the compound co-treated with manganese chloride] results in increased cell death, in Liver, Cell Line (PMID 26865462)
- [Potassium Dichromate co-treated with methylmercuric chloride co-treated with Cadmium Chloride co-treated with nickel chloride co-treated with lead acetate co-treated with Zinc Sulfate co-treated with the compound] results in increased cell death, in Liver, Cell Line (PMID 26865462)
- [Potassium Dichromate co-treated with methylmercuric chloride co-treated with Cadmium Chloride co-treated with nickel chloride co-treated with Zinc Sulfate co-treated with the compound co-treated with manganese chloride] results in increased cell death, in Liver, Cell Line (PMID 26865462)
- [Potassium Dichromate co-treated with methylmercuric chloride co-treated with nickel chloride co-treated with lead acetate co-treated with Zinc Sulfate co-treated with the compound co-treated with manganese chloride] results in increased cell death, in Liver, Cell Line (PMID 26865462)
- [Zinc Sulfate co-treated with the compound co-treated with manganese chloride] results in increased cell death, in Liver, Cell Line (PMID 26865462)
- [the compound co-treated with (4-(((2-(3-fluoro-4-(trifluoromethyl)phenyl)-4-methyl-1,3-thiazol-5-yl)methyl)sulfanyl)-2-methylphenoxy)acetic acid] results in decreased cell population proliferation, in Hep G2 Cells (PMID 21765606)
- the compound results in decreased cell population proliferation, in Hep G2 Cells (PMID 21765606)
- the compound results in decreased cell population proliferation, in Embryo, Mammalian, Kidney, Cell Line (PMID 24962574)
- the compound results in increased cell population proliferation, in Liver, Cell Line (PMID 23392711)
- [ethyl maltol results in increased susceptibility to [the compound results in increased abundance of Copper]] which results in decreased cellular metabolic process, in Lung, Cell Line, Tumor (PMID 33271249)
- [ethyl maltol results in increased susceptibility to [the compound results in increased abundance of Copper]] which results in decreased cellular metabolic process, in A549 Cells (PMID 33271249)
- [ethyl maltol results in increased susceptibility to [the compound results in increased abundance of Copper]] which results in increased cellular response to DNA damage stimulus, in Lung, Cell Line, Tumor (PMID 33271249)
- [the compound results in increased lipoprotein oxidation] which results in increased cyclooxygenase pathway, in Blood, Leukocytes, Mononuclear, Cells, Cultured (PMID 20828867)
- Apigenin inhibits the reaction [[[the compound results in increased lipoprotein oxidation] which results in increased endothelial cell activation] which results in increased expression of VCAM1 protein], in Human Umbilical Vein Endothelial Cells (PMID 17313705)
- the compound results in increased endothelial cell activation, in Aorta, Endothelial Cells, Cells, Cultured (PMID 24225134)
- [the compound results in increased lipoprotein oxidation] which results in increased endothelial cell activation, in Human Umbilical Vein Endothelial Cells (PMID 17313705)
- [[the compound results in increased lipoprotein oxidation] which results in increased endothelial cell activation] which results in increased expression of OLR1 mRNA, in Human Umbilical Vein Endothelial Cells (PMID 17313705)
- [[the compound results in increased lipoprotein oxidation] which results in increased endothelial cell activation] which results in increased expression of OLR1 protein, in Human Umbilical Vein Endothelial Cells (PMID 17313705)
- [[the compound results in increased lipoprotein oxidation] which results in increased endothelial cell activation] which results in increased expression of SELE mRNA, in Human Umbilical Vein Endothelial Cells (PMID 17313705)
- [[the compound results in increased lipoprotein oxidation] which results in increased endothelial cell activation] which results in increased expression of SELE protein, in Human Umbilical Vein Endothelial Cells (PMID 17313705)
- [[the compound results in increased lipoprotein oxidation] which results in increased endothelial cell activation] which results in increased expression of VCAM1 mRNA, in Human Umbilical Vein Endothelial Cells (PMID 17313705)
- [[the compound results in increased lipoprotein oxidation] which results in increased endothelial cell activation] which results in increased expression of VCAM1 protein, in Human Umbilical Vein Endothelial Cells (PMID 17313705)
- Luteolin inhibits the reaction [[[the compound results in increased lipoprotein oxidation] which results in increased endothelial cell activation] which results in increased expression of OLR1 mRNA], in Human Umbilical Vein Endothelial Cells (PMID 17313705)
- Luteolin inhibits the reaction [[[the compound results in increased lipoprotein oxidation] which results in increased endothelial cell activation] which results in increased expression of OLR1 protein], in Human Umbilical Vein Endothelial Cells (PMID 17313705)
- Luteolin inhibits the reaction [[[the compound results in increased lipoprotein oxidation] which results in increased endothelial cell activation] which results in increased expression of SELE mRNA], in Human Umbilical Vein Endothelial Cells (PMID 17313705)
- Luteolin inhibits the reaction [[[the compound results in increased lipoprotein oxidation] which results in increased endothelial cell activation] which results in increased expression of SELE protein], in Human Umbilical Vein Endothelial Cells (PMID 17313705)
- Luteolin inhibits the reaction [[[the compound results in increased lipoprotein oxidation] which results in increased endothelial cell activation] which results in increased expression of VCAM1 mRNA], in Human Umbilical Vein Endothelial Cells (PMID 17313705)
- Luteolin inhibits the reaction [[[the compound results in increased lipoprotein oxidation] which results in increased endothelial cell activation] which results in increased expression of VCAM1 protein], in Human Umbilical Vein Endothelial Cells (PMID 17313705)
- Quercetin inhibits the reaction [[[the compound results in increased lipoprotein oxidation] which results in increased endothelial cell activation] which results in increased expression of OLR1 mRNA], in Human Umbilical Vein Endothelial Cells (PMID 17313705)
- Quercetin inhibits the reaction [[[the compound results in increased lipoprotein oxidation] which results in increased endothelial cell activation] which results in increased expression of OLR1 protein], in Human Umbilical Vein Endothelial Cells (PMID 17313705)
- the compound results in decreased glutathione biosynthetic process, in Liver, Cell Line (PMID 23392711)
- alpha-Tocopherol affects the reaction [Glucose promotes the reaction [the compound results in increased lipid catabolic process]], in Plasma (PMID 19489629)
- Catechin affects the reaction [Glucose promotes the reaction [the compound results in increased lipid catabolic process]], in Plasma (PMID 19489629)
- the compound results in increased lipid catabolic process, in Liver, Cell Line (PMID 23392711)
- the compound results in increased lipid catabolic process, in Plasma (PMID 19489629)
- Glucose promotes the reaction [the compound results in increased lipid catabolic process], in Plasma (PMID 19489629)
- kaempferol affects the reaction [Glucose promotes the reaction [the compound results in increased lipid catabolic process]], in Plasma (PMID 19489629)
- Luteolin affects the reaction [Glucose promotes the reaction [the compound results in increased lipid catabolic process]], in Plasma (PMID 19489629)
- naringenin affects the reaction [Glucose promotes the reaction [the compound results in increased lipid catabolic process]], in Plasma (PMID 19489629)
- naringin affects the reaction [Glucose promotes the reaction [the compound results in increased lipid catabolic process]], in Plasma (PMID 19489629)
- Pentetic Acid affects the reaction [Glucose promotes the reaction [the compound results in increased lipid catabolic process]], in Plasma (PMID 19489629)
- Pentetic Acid promotes the reaction [the compound results in increased lipid catabolic process], in Plasma (PMID 19489629)
- Quercetin affects the reaction [Glucose promotes the reaction [the compound results in increased lipid catabolic process]], in Plasma (PMID 19489629)
- Rutin affects the reaction [Glucose promotes the reaction [the compound results in increased lipid catabolic process]], in Plasma (PMID 19489629)
- cholesteryl arachidonate analog inhibits the reaction [PON1 protein inhibits the reaction [the compound results in increased lipoprotein oxidation]], in Serum (PMID 10232833)
- the compound results in increased lipoprotein oxidation (PMID 22683914)
- the compound results in increased lipoprotein oxidation, in Plasma (PMID 17313705, 20828867)
- the compound results in increased lipoprotein oxidation, in Serum (PMID 10232833)
- [the compound results in increased lipoprotein oxidation] which results in increased activity of ALOX5 protein, in Blood, Leukocytes, Mononuclear, Cells, Cultured (PMID 20828867)
- [the compound results in increased lipoprotein oxidation] which results in increased chemical synthesis of Dinoprostone, in Blood, Leukocytes, Mononuclear, Cells, Cultured (PMID 20828867)
- [the compound results in increased lipoprotein oxidation] which results in increased expression of NOS2 mRNA, in Blood, Leukocytes, Mononuclear, Cells, Cultured (PMID 20828867)
- [the compound results in increased lipoprotein oxidation] which results in increased expression of PTGS2 mRNA, in Blood, Leukocytes, Mononuclear, Cells, Cultured (PMID 20828867)
- [the compound results in increased lipoprotein oxidation] which results in increased expression of TLR2 mRNA, in Blood, Leukocytes, Mononuclear, Cells, Cultured (PMID 20828867)
- [the compound results in increased lipoprotein oxidation] which results in increased expression of TLR4 mRNA, in Blood, Leukocytes, Mononuclear, Cells, Cultured (PMID 20828867)
- [the compound results in increased lipoprotein oxidation] which results in increased positive regulation of MyD88-dependent toll-like receptor signaling pathway, in Blood, Leukocytes, Mononuclear, Cells, Cultured (PMID 20828867)
- [the compound results in increased lipoprotein oxidation] which results in increased positive regulation of NIK/NF-kappaB signaling, in Blood, Leukocytes, Mononuclear, Cells, Cultured (PMID 20828867)
- [[the compound results in increased lipoprotein oxidation] which results in increased positive regulation of NIK/NF-kappaB signaling] which affects the localization of RELA protein, in Blood, Leukocytes, Mononuclear, Cells, Cultured (PMID 20828867)
- [the compound results in increased lipoprotein oxidation] which results in increased secretion of IL6 protein, in Blood, Leukocytes, Mononuclear, Cells, Cultured (PMID 20828867)
- [glabridin co-treated with PON1 protein] inhibits the reaction [[the compound results in increased lipoprotein oxidation] which results in increased abundance of Cholesterol, LDL analog], in Serum (PMID 10232833)
- glabridin inhibits the reaction [the compound results in increased lipoprotein oxidation], in Serum (PMID 10232833)
- PON1 protein inhibits the reaction [the compound results in increased lipoprotein oxidation], in Serum (PMID 10232833)
- PON1 protein inhibits the reaction [[the compound results in increased lipoprotein oxidation] which results in increased abundance of Cholesterol, LDL analog], in Serum (PMID 10232833)
- PON1 protein promotes the reaction [glabridin inhibits the reaction [the compound results in increased lipoprotein oxidation]], in Serum (PMID 10232833)
- Quercetin inhibits the reaction [the compound results in increased lipoprotein oxidation], in Serum (PMID 10232833)
- Vitamin E inhibits the reaction [the compound results in increased lipoprotein oxidation], in Serum (PMID 10232833)
- Catechin affects the reaction [Glucose promotes the reaction [the compound results in increased low-density lipoprotein particle remodeling]], in Plasma (PMID 19489629)
- the compound results in increased low-density lipoprotein particle remodeling, in Plasma (PMID 19489629)
- the compound results in increased low-density lipoprotein particle remodeling, in Serum (PMID 27510818)
- Glucose promotes the reaction [the compound results in increased low-density lipoprotein particle remodeling], in Plasma (PMID 19489629)
- kaempferol affects the reaction [Glucose promotes the reaction [the compound results in increased low-density lipoprotein particle remodeling]], in Plasma (PMID 19489629)
- Luteolin affects the reaction [Glucose promotes the reaction [the compound results in increased low-density lipoprotein particle remodeling]], in Plasma (PMID 19489629)
- naringenin affects the reaction [Glucose promotes the reaction [the compound results in increased low-density lipoprotein particle remodeling]], in Plasma (PMID 19489629)
- naringin affects the reaction [Glucose promotes the reaction [the compound results in increased low-density lipoprotein particle remodeling]], in Plasma (PMID 19489629)
- PON1 protein inhibits the reaction [the compound results in increased low-density lipoprotein particle remodeling], in Serum (PMID 27510818)
- PON1 protein polymorphism inhibits the reaction [the compound results in increased low-density lipoprotein particle remodeling], in Serum (PMID 27510818)
- Quercetin affects the reaction [Glucose promotes the reaction [the compound results in increased low-density lipoprotein particle remodeling]], in Plasma (PMID 19489629)
- Rutin affects the reaction [Glucose promotes the reaction [the compound results in increased low-density lipoprotein particle remodeling]], in Plasma (PMID 19489629)
- Acetylcysteine inhibits the reaction [the compound promotes the reaction [Disulfiram results in increased negative regulation of cell population proliferation]], in Prostate, Cell Line, Tumor (PMID 25320179)
- bathocuproine sulfonate inhibits the reaction [the compound promotes the reaction [Disulfiram results in increased negative regulation of cell population proliferation]], in Prostate, Cell Line, Tumor (PMID 25320179)
- the compound inhibits the reaction [tetrathiomolybdate results in increased negative regulation of cell population proliferation], in Prostate, Cell Line, Tumor (PMID 25320179)
- the compound promotes the reaction [Disulfiram results in increased negative regulation of cell population proliferation], in Prostate, Cell Line, Tumor (PMID 25320179)
- Glutathione inhibits the reaction [the compound promotes the reaction [Disulfiram results in increased negative regulation of cell population proliferation]], in Prostate, Cell Line, Tumor (PMID 25320179)
- N,N'-bis(salicylideneamino)ethane-manganese(II) analog inhibits the reaction [the compound promotes the reaction [Disulfiram results in increased negative regulation of cell population proliferation]], in Prostate, Cell Line, Tumor (PMID 25320179)
- Silver Nitrate inhibits the reaction [the compound promotes the reaction [Disulfiram results in increased negative regulation of cell population proliferation]], in Prostate, Cell Line, Tumor (PMID 25320179)
- the compound results in increased negative regulation of protein localization to nucleus, in Hep G2 Cells (PMID 30261343)
- [the compound results in increased negative regulation of protein localization to nucleus] which affects the localization of FOXO1 protein, in Hep G2 Cells (PMID 30261343)
- diethyl maleate inhibits the reaction [the compound results in increased negative regulation of protein localization to nucleus], in Hep G2 Cells (PMID 30261343)
- diethyl maleate inhibits the reaction [[the compound results in increased negative regulation of protein localization to nucleus] which affects the localization of FOXO1 protein], in Hep G2 Cells (PMID 30261343)
- [the compound results in increased abundance of Copper] which results in increased platelet activation, in Blood Platelets (PMID 30537864)
- [[manganese chloride results in increased abundance of Manganese] co-treated with [the compound results in increased abundance of Copper]] results in increased platelet activation, in Blood Platelets (PMID 30537864)
- [[[manganese chloride results in increased abundance of Manganese] co-treated with [the compound results in increased abundance of Copper]] results in increased platelet activation] which results in increased pseudopodium, in Blood Platelets (PMID 30537864)
- [[Mercuric Chloride results in increased abundance of Mercury] co-treated with [the compound results in increased abundance of Copper]] results in increased platelet activation, in Blood Platelets (PMID 30537864)
- Acetylcysteine inhibits the reaction [the compound promotes the reaction [Disulfiram results in increased positive regulation of apoptotic process]], in Prostate, Cell Line, Tumor (PMID 25320179)
- bathocuproine sulfonate inhibits the reaction [the compound promotes the reaction [Disulfiram results in increased positive regulation of apoptotic process]], in Prostate, Cell Line, Tumor (PMID 25320179)
- the compound promotes the reaction [Disulfiram results in increased positive regulation of apoptotic process], in Prostate, Cell Line, Tumor (PMID 25320179)
- Glutathione inhibits the reaction [the compound promotes the reaction [Disulfiram results in increased positive regulation of apoptotic process]], in Prostate, Cell Line, Tumor (PMID 25320179)
- Cisplatin promotes the reaction [the compound results in increased positive regulation of cell death], in Ovary, Cell Line, Tumor (PMID 24132751)
- the compound results in increased positive regulation of cell death, in Ovary, Cell Line, Tumor (PMID 24132751)
- the compound results in increased positive regulation of cell death, in Hepatocytes, Cells, Cultured (PMID 22524704)
- the compound results in increased positive regulation of cell death, in Hep G2 Cells (PMID 22524704)
- the compound results in increased positive regulation of innate immune response, in Foreskin, Keratinocytes, Cells, Cultured (PMID 26456670)
- the compound results in increased positive regulation of innate immune response, in Skin, Keratinocytes, Cell Line (PMID 26456670)
- the compound results in increased positive regulation of NF-kappaB transcription factor activity, in Aorta, Endothelial Cells, Cells, Cultured (PMID 24225134)
- the compound results in increased positive regulation of reactive oxygen species biosynthetic process, in Caco-2 Cells (PMID 33839236)
- the compound results in increased positive regulation of reactive oxygen species biosynthetic process, in HT29 Cells (PMID 33839236)
- the compound results in increased positive regulation of reactive oxygen species biosynthetic process, in Lymphoid Progenitor Cells, Cell Line, Tumor (PMID 33839236)
- the compound results in increased reactive oxygen species biosynthetic process, in Liver, Cell Line (PMID 23392711)
- (4-(((2-(3-fluoro-4-(trifluoromethyl)phenyl)-4-methyl-1,3-thiazol-5-yl)methyl)sulfanyl)-2-methylphenoxy)acetic acid inhibits the reaction [the compound results in increased reactive oxygen species metabolic process], in Hep G2 Cells (PMID 21765606)
- [the compound results in increased abundance of Copper] promotes the reaction [[ethyl maltol affects reactive oxygen species metabolic process] which results in increased abundance of Reactive Oxygen Species], in Lung, Cell Line, Tumor (PMID 33271249)
- the compound results in increased reactive oxygen species metabolic process, in Embryonic Structures, Kidney, Cell Line (PMID 24412756)
- the compound results in increased reactive oxygen species metabolic process, in Hep G2 Cells (PMID 21765606)
- PPARD protein inhibits the reaction [the compound results in increased reactive oxygen species metabolic process], in Hep G2 Cells (PMID 21765606)
- PPARD protein promotes the reaction [(4-(((2-(3-fluoro-4-(trifluoromethyl)phenyl)-4-methyl-1,3-thiazol-5-yl)methyl)sulfanyl)-2-methylphenoxy)acetic acid inhibits the reaction [the compound results in increased reactive oxygen species metabolic process]], in Hep G2 Cells (PMID 21765606)
- Catechin affects the reaction [[the compound co-treated with Glucose] results in increased vitamin E metabolic process], in Plasma (PMID 19489629)
- [the compound co-treated with Glucose] results in increased vitamin E metabolic process, in Plasma (PMID 19489629)
- kaempferol affects the reaction [[the compound co-treated with Glucose] results in increased vitamin E metabolic process], in Plasma (PMID 19489629)
- Luteolin affects the reaction [[the compound co-treated with Glucose] results in increased vitamin E metabolic process], in Plasma (PMID 19489629)
- naringenin affects the reaction [[the compound co-treated with Glucose] results in increased vitamin E metabolic process], in Plasma (PMID 19489629)
- naringin affects the reaction [[the compound co-treated with Glucose] results in increased vitamin E metabolic process], in Plasma (PMID 19489629)
- Quercetin affects the reaction [[the compound co-treated with Glucose] results in increased vitamin E metabolic process], in Plasma (PMID 19489629)
- Rutin affects the reaction [[the compound co-treated with Glucose] results in increased vitamin E metabolic process], in Plasma (PMID 19489629)

Compound: Copper Sulfate (MeSH D019327)
